Aquaporin-4 (gene AQP4, UniProt P55087, HMDBP10783, locus 18q11.2-q12.1); also called AQP-4, MIWC, Mercurial-insensitive water channel, WCH4

Organism: Homo sapiens
Location: Membrane; Multi-pass membrane protein
General function: Involved in transporter activity
Specific function: Forms a water-specific channel. Osmoreceptor which regulates body water balance and mediates water flow within the central nervous system
Domains: MIP (PF00230)

Associated metabolites
Water

Gene Ontology
Component: membrane; membrane part; intrinsic to membrane; integral to membrane; cell part
Function: transporter activity
Process: transmembrane transport; transport; establishment of localization

References
PMID 15489334, PMID 7559426, PMID 8601457, PMID 8855281